Relations of Homo sapiens SLCO1A2 in Recon X, through Pathway Commons
The pairs below are inferred automatically from reactions and complexes. Any citations are for those, not for the pair itself.

SLCO1A2 catalyses a step that follows the step catalysed by ABCB11 [PMID 9007731, 9334206, 9738950, 9806540, 9813153, 12507753]; ABCC4 [PMID 8787677, 9007731, 9334206, 11447229, 12507753, 12637526 and 1 more]; ACOT6 [PMID 9007731, 9334206, 10817395, 10944470, 11454857, 11673457 and 1 more]; ACP2 [PMID 3741411, 6884990, 9007731, 9334206, 10884298, 12239217 and 3 more]; ACP3 [PMID 3741411, 6884990, 9007731, 9334206, 10884298, 12239217 and 3 more]; ACP5 [PMID 3741411, 6884990, 9007731, 9334206, 10884298, 12239217 and 3 more]; ACP6 [PMID 3741411, 6884990, 9007731, 9334206, 10884298, 12239217 and 3 more]; ALPG [PMID 3741411, 6884990, 9007731, 9334206, 10884298, 12239217 and 3 more]; ALPI [PMID 3741411, 6884990, 9007731, 9334206, 10884298, 12239217 and 3 more]; ALPL [PMID 3741411, 6884990, 9007731, 9334206, 10884298, 12239217 and 3 more]; ALPP [PMID 3741411, 6884990, 9007731, 9334206, 10884298, 12239217 and 3 more]; BAAT [PMID 9007731, 9334206, 10817395, 10944470, 11454857, 11673457 and 1 more]; CA1 [PMID 7574487, 8787677, 9007731, 9334206, 11101628, 11172051 and 3 more]; CA12 [PMID 7574487, 8787677, 9007731, 9334206, 11101628, 11172051 and 3 more]; CA13 [PMID 7574487, 8787677, 9007731, 9334206, 11101628, 11172051 and 3 more]; CA2 [PMID 7574487, 8787677, 9007731, 9334206, 11101628, 11172051 and 3 more]; CA3 [PMID 7574487, 8787677, 9007731, 9334206, 11101628, 11172051 and 3 more]; CA4 [PMID 7574487, 8787677, 9007731, 9334206, 11101628, 11172051 and 3 more]; CA7 [PMID 7574487, 8787677, 9007731, 9334206, 11101628, 11172051 and 3 more]; CA9 [PMID 7574487, 8787677, 9007731, 9334206, 11101628, 11172051 and 3 more]; ENPP1 [PMID 3741411, 6884990, 9007731, 9334206, 10884298, 12239217 and 3 more]; NUDT12 [PMID 3741411, 6884990, 9007731, 9334206, 10884298, 12239217 and 3 more]; RRM1 [PMID 8787677, 9007731, 9334206, 12507753, 14722772]; RRM2 [PMID 8787677, 9007731, 9334206, 12507753, 14722772]; RRM2B [PMID 8787677, 9007731, 9334206, 12507753, 14722772].
SLCO1A2 catalyses a step that follows the step catalysed by SLC10A2 [PMID 6469982, 7592981, 8132774, 9007731, 9109432, 9334206 and 3 more]; SLC11A2 [PMID 8787677, 9007731, 9334206, 11076394, 11076396, 12507753 and 1 more]; SLC13A3 [PMID 8787677, 9007731, 9334206, 11076394, 11076396, 12507753 and 1 more]; SLC16A2 [PMID 7981683, 9007731, 9334206, 12507753, 12871948]; SLC22A1 [PMID 8787677, 9187257, 9334206, 12507753, 12827517, 12883891]; SLC22A2 [PMID 8787677, 9187257, 9334206, 12507753, 12827517, 12883891]; SLC26A1 [PMID 8787677, 9007731, 9334206, 12507753, 12759755]; SLC26A11 [PMID 8787677, 9007731, 9334206, 12507753, 12759755]; SLC26A2 [PMID 8787677, 9007731, 9334206, 12507753, 12759755]; SLC26A3 [PMID 8787677, 9007731, 9334206, 12507753, 12759755]; SLC26A7 [PMID 8787677, 9007731, 9334206, 12507753, 12759755]; SLC26A9 [PMID 8787677, 9007731, 9334206, 12507753, 12759755]; SLC4A1 [PMID 8787677, 9007731, 9334206, 11302728, 12027221, 12507753 and 1 more]; SLC4A10 [PMID 8787677, 9007731, 9334206, 12507753, 14722772]; SLC4A2 [PMID 8787677, 9007731, 9334206, 11302728, 12027221, 12507753 and 1 more]; SLC4A7 [PMID 8787677, 9007731, 9334206, 10993873, 11875267, 12507753 and 1 more]; SLC4A8 [PMID 8787677, 9007731, 9334206, 12507753, 14722772]; SLC4A9 [PMID 8787677, 9007731, 9334206, 11302728, 12027221, 12507753 and 1 more]; SLC7A9 [PMID 8787677, 9007731, 9334206, 11076394, 11076396, 12507753 and 1 more]; SLCO1B1 [PMID 8787677, 9007731, 9334206, 10358072, 12507753]; SLCO1C1 [PMID 8787677, 9007731, 9334206, 12507753]; SLCO2A1 [PMID 8787677, 9007731, 9334206, 12507753]; SLCO2B1 [PMID 8787677, 9007731, 9334206, 12507753]; SLCO3A1 [PMID 8787677, 9007731, 9334206, 12507753]; SLCO4A1 [PMID 8787677, 9007731, 9334206, 12507753].
SLCO1A2 catalyses a step that follows the step catalysed by SULT1E1 [PMID 1588921, 8185618, 9007731, 9334206, 11535246, 12507753]; SULT2A1 [PMID 1588921, 9007731, 9334206, 11535246, 12507753].
SLCO1A2 catalyses a step that precedes the step catalysed by ABCB11 [PMID 9007731, 9334206, 9738950, 9806540, 9813153, 12507753]; ABCC4 [PMID 8787677, 9007731, 9334206, 11447229, 12507753, 12637526 and 1 more]; ACACA [PMID 8787677, 9007731, 9334206, 12507753]; ACACB [PMID 8787677, 9007731, 9334206, 12507753]; ACOT6 [PMID 9007731, 9334206, 10817395, 10944470, 11454857, 11673457 and 1 more]; ACP2 [PMID 3741411, 6884990, 9007731, 9334206, 10884298, 12239217 and 3 more]; ACP3 [PMID 3741411, 6884990, 9007731, 9334206, 10884298, 12239217 and 3 more]; ACP5 [PMID 3741411, 6884990, 9007731, 9334206, 10884298, 12239217 and 3 more]; ACP6 [PMID 3741411, 6884990, 9007731, 9334206, 10884298, 12239217 and 3 more]; ALPG [PMID 3741411, 6884990, 9007731, 9334206, 10884298, 12239217 and 3 more]; ALPI [PMID 3741411, 6884990, 9007731, 9334206, 10884298, 12239217 and 3 more]; ALPL [PMID 3741411, 6884990, 9007731, 9334206, 10884298, 12239217 and 3 more]; ALPP [PMID 3741411, 6884990, 9007731, 9334206, 10884298, 12239217 and 3 more]; BAAT [PMID 9007731, 9334206, 10817395, 10944470, 11454857, 11673457 and 1 more]; CA1 [PMID 7574487, 8787677, 9007731, 9334206, 11101628, 11172051 and 3 more]; CA12 [PMID 7574487, 8787677, 9007731, 9334206, 11101628, 11172051 and 3 more]; CA13 [PMID 7574487, 8787677, 9007731, 9334206, 11101628, 11172051 and 3 more]; CA2 [PMID 7574487, 8787677, 9007731, 9334206, 11101628, 11172051 and 3 more]; CA3 [PMID 7574487, 8787677, 9007731, 9334206, 11101628, 11172051 and 3 more]; CA4 [PMID 7574487, 8787677, 9007731, 9334206, 11101628, 11172051 and 3 more]; CA7 [PMID 7574487, 8787677, 9007731, 9334206, 11101628, 11172051 and 3 more]; CA9 [PMID 7574487, 8787677, 9007731, 9334206, 11101628, 11172051 and 3 more]; CAD [PMID 8787677, 9007731, 9334206, 12507753]; CBR1 [PMID 8740524, 8787677, 9334206, 9740676, 12507753]; ENPP1 [PMID 3741411, 6884990, 9007731, 9334206, 10884298, 12239217 and 3 more].
SLCO1A2 catalyses a step that precedes the step catalysed by NUDT12 [PMID 3741411, 6884990, 9007731, 9334206, 10884298, 12239217 and 3 more]; RRM1 [PMID 8787677, 9007731, 9334206, 12507753, 14722772]; RRM2 [PMID 8787677, 9007731, 9334206, 12507753, 14722772]; RRM2B [PMID 8787677, 9007731, 9334206, 12507753, 14722772]; SLC10A2 [PMID 6469982, 7592981, 8132774, 9007731, 9109432, 9334206 and 3 more]; SLC11A2 [PMID 8787677, 9007731, 9334206, 11076394, 11076396, 12507753 and 1 more]; SLC13A3 [PMID 8787677, 9007731, 9334206, 11076394, 11076396, 12507753 and 1 more]; SLC16A2 [PMID 7981683, 9007731, 9334206, 12507753, 12871948]; SLC22A1 [PMID 2390430, 7586947, 8383921, 8787677, 9187257, 9334206 and 18 more]; SLC22A2 [PMID 8787677, 9187257, 9334206, 12507753, 12827517, 12883891]; SLC26A1 [PMID 8787677, 9007731, 9334206, 12507753, 12759755]; SLC26A11 [PMID 8787677, 9007731, 9334206, 12507753, 12759755]; SLC26A2 [PMID 8787677, 9007731, 9334206, 12507753, 12759755]; SLC26A3 [PMID 8787677, 9007731, 9334206, 12507753, 12759755]; SLC26A7 [PMID 8787677, 9007731, 9334206, 12507753, 12759755]; SLC26A9 [PMID 8787677, 9007731, 9334206, 12507753, 12759755]; SLC4A1 [PMID 8787677, 9007731, 9334206, 11302728, 12027221, 12507753 and 1 more]; SLC4A10 [PMID 8787677, 9007731, 9334206, 12507753, 14722772]; SLC4A2 [PMID 8787677, 9007731, 9334206, 11302728, 12027221, 12507753 and 1 more]; SLC4A7 [PMID 8787677, 9007731, 9334206, 10993873, 11875267, 12507753 and 1 more]; SLC4A8 [PMID 8787677, 9007731, 9334206, 12507753, 14722772]; SLC4A9 [PMID 8787677, 9007731, 9334206, 11302728, 12027221, 12507753 and 1 more]; SLC7A9 [PMID 8787677, 9007731, 9334206, 11076394, 11076396, 12507753 and 1 more]; SLCO1B1 [PMID 8787677, 9007731, 9334206, 10358072, 12507753]; SLCO1C1 [PMID 8787677, 9007731, 9334206, 12507753].
SLCO1A2 catalyses a step that precedes the step catalysed by SLCO2A1 [PMID 8787677, 9007731, 9334206, 12507753]; SLCO2B1 [PMID 8787677, 9007731, 9334206, 12507753]; SLCO3A1 [PMID 8787677, 9007731, 9334206, 12507753]; SLCO4A1 [PMID 8787677, 9007731, 9334206, 12507753]; STS [PMID 2668275, 6957717, 9007731, 9334206, 12507753]; UGT1A1 [PMID 7263841, 8405382, 9007731, 9334206, 11442279, 12507753 and 2 more].
SLCO1A2 controls transport of the chemical 17beta-estradiol 3-glucosiduronic acid [PMID 9007731, 9334206, 12507753]; 3,3',5-triiodo-L-thyronine [PMID 9007731, 9334206, 12507753]; L-thyroxine [PMID 9007731, 9334206, 12507753]; cholate [PMID 7557095, 9007731, 9334206, 12507753, 12663868, 14699511 and 2 more]; dehydroepiandrosterone sulfate(1-) [PMID 9007731, 9334206, 12507753]; estrone 3-sulfate(1-) [PMID 9007731, 9334206, 12507753]; glycocholate [PMID 7557095, 9007731, 9334206, 12507753, 12663868, 14699511 and 2 more]; hydrogencarbonate [PMID 8787677, 9007731, 9334206, 12507753]; prostaglandin E2(1-) [PMID 8787677, 9334206, 12507753]; taurocholate [PMID 7557095, 9007731, 9334206, 12507753, 12663868, 14699511 and 2 more].